Pathway figure: Selected AMPK and IGF-IR signalling pathways relevant to this study in normal (A) and hyperglycaemic (B) conditions
Paper: Metformin-mediated growth inhibition involves suppression of the IGF-I receptor signalling pathway in human pancreatic cancer cells. Emelie Karnevi, et al. BMC Cancer. 2013;13:235-235. PMC3661399, Figure 7
Possible Homo sapiens genes, matched automatically to the figure's text: IRS1, TSC2, MTOR

Caption: Overview of selected AMPK and IGF-IR signalling pathways relevant to this study in normal (A) and hyperglycaemic (B) conditions. In normal conditions, metformin activates AMPKThr172 through the LKB1 signalling pathway. Activated AMPK inhibits cell growth by repressing mTOR activity through activation of TSC2 and phosphorylation of inhibitory serine residues on IRS-1. In addition, as demonstrated in the present study, metformin suppresses IGF-IR activation and reduces IRS-1 levels, which disable further signalling through the PI3K/Akt pathway. During hyperglycaemia, signalling through the IGF-IR pathway appears more robust, leading to phosphorylation of Akt and AMPKSer485. This inhibitory Ser485 site can inhibit activation of AMPKThr172, possibly contributing to the impaired growth inhibitory effect by metformin at high glucose conditions.
